N-acetyl-alpha-neuraminosyl-(2->3)-beta-D-galactosyl-(1->4)-N-acetyl-beta-D-glucosaminyl-(1->3)-beta-D-galactosyl-(1->4)-N-acetyl-beta-D-glucosaminyl-(1->3)-beta-D-galactosyl-(1->4)-beta-D-glucosyl-(1<->1')-ceramide (cpd41643) in ModelSEED biochemistry

formula C55H89N4O41R2, charge -1; SMILES *C(=O)N[C@@H](CO[C@@H]1O[C@H](CO)[C@@H](O[C@@H]2O[C@H](CO)[C@H](O)[C@H](O[C@@H]3O[C@H](CO)[C@@H](O[C@@H]4O[C@H](CO)[C@H](O)[C@H](O[C@@H]5O[C@H](CO)[C@@H](O[C@@H]6O[C@H](CO)[C@H](O)[C@H](O[C@]7(C(=O)[O-])C[C@H](O)[C@@H](NC(C)=O)[C@H]([C@H](O)[C@H](O)CO)O7)[C@H]6O)[C@H](O)[C@H]5NC(C)=O)[C@H]4O)[C@H](O)[C@H]3NC(C)=O)[C@H]2O)[C@H](O)[C@H]1O)[C@@H](*)O

Synonyms: VI3NeuAc-nLc6Cer(1-); alpha-N-Neup5Ac-(2->3)-beta-D-Galp-(1->4)-beta-D-GlcpNAc-(1->3)-beta-D-Galp-(1->4)-beta-D-GlcpNAc-(1->3)-beta-D-Galp-(1->4)-beta-D-Glcp-(1<->1')-Cer(1-)

ChEBI 90339

Consumed in:
- GDP-beta-L-fucose + N-acetyl-alpha-neuraminosyl-(2->3)-beta-D-galactosyl-(1->4)-N-acetyl-beta-D-glucosaminyl-(1->3)-beta-D-galactosyl-(1->4)-N-acetyl-beta-D-glucosaminyl-(1->3)-beta-D-galactosyl-(1->4)-beta-D-glucosyl-(1<->1')-ceramide <=> GDP + H+ + N-acetyl-alpha-neuraminosyl-(2->3)-beta-D-galactosyl-(1->4)-N-acetyl-beta-D-glucosaminyl-(1->3)-beta-D-galactosyl-(1->4)-[alpha-L-fucosyl-(1->3)]-N-acetyl-beta-D-glucosaminyl-(1->3)-beta-D-galactosyl-(1->4)-beta-D-glucosyl-(1<->1')-ceramide (rxn52604)
- GDP-beta-L-fucose + N-acetyl-alpha-neuraminosyl-(2->3)-beta-D-galactosyl-(1->4)-N-acetyl-beta-D-glucosaminyl-(1->3)-beta-D-galactosyl-(1->4)-N-acetyl-beta-D-glucosaminyl-(1->3)-beta-D-galactosyl-(1->4)-beta-D-glucosyl-(1<->1')-ceramide <=> GDP + H+ + N-acetyl-alpha-neuraminosyl-(2->3)-beta-D-galactosyl-(1->4)-[alpha-L-fucosyl-(1->3)]-N-acetyl-beta-D-glucosaminyl-(1->3)-beta-D-galactosyl-(1->4)-N-acetyl-beta-D-glucosaminyl-(1->3)-beta-D-galactosyl-(1->4)-beta-D-glucosyl-(1<->1')-ceramide (rxn52605)